Organism: Haemophilus influenzae
Category: Metabolite Pathway / Drug Action

Summary:
Finafloxacin is a fluoroquinolone antibiotic agent used to treat cute otitis externa (swimmer's ear) caused by the bacteria Pseudomonas aeruginosa and Staphylococcus aureus. Finafloxacin inhibits DNA gyrase (topoisomerase II) and topoisomerase IV. These proteins prevent supercoiling in bacterial DNA. The inhibition of DNA gyrase (topoisomerase II) and topoisomerase IV causes supercoiling of the bacterial DNA. This prevents DNA replication.

Genes in the diagram:
parC, parE

Compounds and other labels in the diagram:
Inhibition; Magnesium

References:
PMID 29126136, PMID 25808831

Pathway: Finafloxacin Action Pathway (SMP0126911)